tRNA (guanine(37)-N(1))-methyltransferase
Rhea reaction RHEA:36899 (part 2 of 3)

Enzyme classification: EC 2.1.1.228, tRNA (guanine(37)-N(1))-methyltransferase
Equation: guanosine(37) in tRNA + S-adenosyl-L-methionine = N(1)-methylguanosine(37) in tRNA + S-adenosyl-L-homocysteine + H(+)
Left side:
- guanosine(37) in tRNA: GENERIC:10145; reactive part GMP residue (CHEBI:74269, position 37)
- S-adenosyl-L-methionine [S-adenosyl-L-methionine zwitterion]: CHEBI:59789; formula C15H23N6O5S, charge 1; SMILES C[S+](CC[C@H]([NH3+])C(=O)[O-])C[C@H]1O[C@@H](n2cnc3c(N)ncnc32)[C@H](O)[C@@H]1O
Right side:
- N(1)-methylguanosine(37) in tRNA: GENERIC:10147; reactive part N(1)-methylguanosine residue (CHEBI:73542, position 37)
- S-adenosyl-L-homocysteine [S-adenosyl-L-homocysteine zwitterion]: CHEBI:57856; formula C14H20N6O5S, charge 0; SMILES Nc1ncnc2c1ncn2[C@@H]1O[C@H](CSCC[C@H]([NH3+])C(=O)[O-])[C@@H](O)[C@H]1O
- H(+) [hydron]: CHEBI:15378; formula H, charge 1; SMILES [H+]
Reaction SMILES (left to right): *O[C@H]1[C@@H](O)[C@H](N2C=NC3=C2N=C(N)NC3=O)O[C@@H]1COP(*)(=O)[O-].C[S+](CC[C@H]([NH3+])C(=O)[O-])C[C@H]1O[C@@H](N2C=NC3=C2N=CN=C3N)[C@H](O)[C@@H]1O>>*O[C@H]1[C@@H](O)[C@H](N2C=NC3=C2N=C(N)N(C)C3=O)O[C@@H]1COP(*)(=O)[O-].NC1=NC=NC2=C1N=CN2[C@@H]1O[C@H](CSCC[C@H]([NH3+])C(=O)[O-])[C@@H](O)[C@H]1O.[H+]
Status: approved, chemically balanced.
Gene Ontology function: GO:0052906 tRNA (guanine(37)-N1)-methyltransferase activity
Cross-references: EcoCyc RXN-12458; MetaCyc RXN-12458; KEGG R00597

- Drosophila pseudoobscura pseudoobscura (Fruit fly): GA23546, tRNA (guanine(37)-N(1))-methyltransferase (B5DPF1; by sequence model)
- Edwardsiella ictaluri (strain 93-146): trmD, tRNA (guanine-N(1)-)-methyltransferase (C5BGG0; by sequence model)
- Ehrlichia canis (strain Jake): trmD, tRNA (guanine-N(1)-)-methyltransferase (Q3YQP3; by sequence model)
- Ehrlichia chaffeensis (strain ATCC CRL-10679 / Arkansas): trmD, tRNA (guanine-N(1)-)-methyltransferase (Q2GI95; by sequence model)
- Ehrlichia ruminantium (strain Gardel): trmD, tRNA (guanine-N(1)-)-methyltransferase (Q5FGP5; by sequence model)
- Ehrlichia ruminantium (strain Welgevonden): trmD, tRNA (guanine-N(1)-)-methyltransferase (Q5H9Z7; by sequence model)
- Ehrlichia sennetsu (strain ATCC VR-367 / Miyayama) (Neorickettsia sennetsu): trmD, tRNA (guanine-N(1)-)-methyltransferase (Q2GCN4; by sequence model)
- Encephalitozoon cuniculi (strain GB-M1) (Microsporidian parasite): TRM5, tRNA (guanine(37)-N(1))-methyltransferase (Q8SVV3; by sequence model)
- Endomicrobium trichonymphae: trmD, tRNA (guanine-N(1)-)-methyltransferase (B1GZ20; by sequence model)
- Entamoeba histolytica (strain ATCC 30459 / HM-1:IMSS / ABRM): EHI_111740, tRNA (guanine(37)-N(1))-methyltransferase (C4M572; by sequence model)
- Enterobacter sp. (strain 638): trmD, tRNA (guanine-N(1)-)-methyltransferase (A4WDH2; by sequence model)
- Enterococcus faecalis (strain ATCC 700802 / V583): trmD, tRNA (guanine-N(1)-)-methyltransferase (Q820U3; by sequence model)
- Escherichia coli (strain 55989 / EAEC): trmD, tRNA (guanine-N(1)-)-methyltransferase (B7LDJ6; by sequence model)
- Escherichia coli (strain ATCC 8739 / DSM 1576 / NBRC 3972 / NCIMB 8545 / WDCM 00012 / Crooks): trmD, tRNA (guanine-N(1)-)-methyltransferase (B1IVM6; by sequence model)
- Escherichia coli (strain K12 / DH10B): trmD, tRNA (guanine-N(1)-)-methyltransferase (B1XBS9; by sequence model)
- Escherichia coli (strain K12 / MC4100 / BW2952): trmD, tRNA (guanine-N(1)-)-methyltransferase (C4ZYM5; by sequence model)
- Escherichia coli (strain SE11): trmD, tRNA (guanine-N(1)-)-methyltransferase (B6I629; by sequence model)
- Escherichia coli (strain SMS-3-5 / SECEC): trmD, tRNA (guanine-N(1)-)-methyltransferase (B1LPB4; by sequence model)
- Escherichia coli (strain UTI89 / UPEC): trmD, tRNA (guanine-N(1)-)-methyltransferase (Q1R8B8; by sequence model)
- Escherichia coli O127:H6 (strain E2348/69 / EPEC): trmD, tRNA (guanine-N(1)-)-methyltransferase (B7UH56; by sequence model)
- Escherichia coli O139:H28 (strain E24377A / ETEC): trmD, tRNA (guanine-N(1)-)-methyltransferase (A7ZQ47; by sequence model)
- Escherichia coli O157:H7: trmD, tRNA (guanine-N(1)-)-methyltransferase (P0A875)
- Escherichia coli O157:H7 (strain EC4115 / EHEC): trmD, tRNA (guanine-N(1)-)-methyltransferase (B5Z226; by sequence model)
- Escherichia coli O17:K52:H18 (strain UMN026 / ExPEC): trmD, tRNA (guanine-N(1)-)-methyltransferase (B7N6J3; by sequence model)
- Escherichia coli O45:K1 (strain S88 / ExPEC): trmD, tRNA (guanine-N(1)-)-methyltransferase (B7MIU5; by sequence model)
- Escherichia coli O6:H1 (strain CFT073 / ATCC 700928 / UPEC): trmD, tRNA (guanine-N(1)-)-methyltransferase (P0A874)
- Escherichia coli O6:K15:H31 (strain 536 / UPEC): trmD, tRNA (guanine-N(1)-)-methyltransferase (Q0TEN2; by sequence model)
- Escherichia coli O7:K1 (strain IAI39 / ExPEC): trmD, tRNA (guanine-N(1)-)-methyltransferase (B7NSA6; by sequence model)
- Escherichia coli O8 (strain IAI1): trmD, tRNA (guanine-N(1)-)-methyltransferase (B7M976; by sequence model)
- Escherichia coli O81 (strain ED1a): trmD, tRNA (guanine-N(1)-)-methyltransferase (B7MYA0; by sequence model)
- Escherichia coli O9:H4 (strain HS): trmD, tRNA (guanine-N(1)-)-methyltransferase (A8A3B4; by sequence model)
- Escherichia fergusonii (strain ATCC 35469 / DSM 13698 / CCUG 18766 / IAM 14443 / JCM 21226 / LMG 7866 / NBRC 102419 / NCTC 12128 / CDC 0568-73): trmD, tRNA (guanine-N(1)-)-methyltransferase (B7LUW6; by sequence model)
- Exiguobacterium artemiae (strain DSM 17290 / CCUG 55495 / CIP 109462 / JCM 13490 / 255-15) (Exiguobacterium sibiricum): trmD, tRNA (guanine-N(1)-)-methyltransferase (B1YIM4; by sequence model)
- Exiguobacterium sp. (strain ATCC BAA-1283 / AT1b): trmD, tRNA (guanine-N(1)-)-methyltransferase (C4L603; by sequence model)
- Fervidobacterium nodosum (strain ATCC 35602 / DSM 5306 / Rt17-B1): trmD, tRNA (guanine-N(1)-)-methyltransferase (A7HKS1; by sequence model)
- Finegoldia magna (strain ATCC 29328 / DSM 20472 / WAL 2508) (Peptostreptococcus magnus): trmD, tRNA (guanine-N(1)-)-methyltransferase (B0S047; by sequence model)
- Flavobacterium johnsoniae (strain ATCC 17061 / DSM 2064 / JCM 8514 / BCRC 14874 / CCUG 350202 / NBRC 14942 / NCIMB 11054 / UW101) (Cytophaga johnsonae): trmD, tRNA (guanine-N(1)-)-methyltransferase (A5FHV7; by sequence model)
- Flavobacterium psychrophilum (strain ATCC 49511 / DSM 21280 / CIP 103535 / JIP02/86): trmD, tRNA (guanine-N(1)-)-methyltransferase (A6H0R6; by sequence model)
- Francisella philomiragia subsp. philomiragia (strain ATCC 25017 / CCUG 19701 / FSC 153 / O#319-036): trmD, tRNA (guanine-N(1)-)-methyltransferase (B0TX18; by sequence model)
- Francisella tularensis subsp. holarctica (strain FTNF002-00 / FTA): trmD, tRNA (guanine-N(1)-)-methyltransferase (A7NEB1; by sequence model)
- Francisella tularensis subsp. holarctica (strain LVS): trmD, tRNA (guanine-N(1)-)-methyltransferase (Q2A1N5; by sequence model)
- Francisella tularensis subsp. mediasiatica (strain FSC147): trmD, tRNA (guanine-N(1)-)-methyltransferase (B2SFE4; by sequence model)
- Francisella tularensis subsp. novicida (strain ATCC 15482 / CCUG 33449 / U112): trmD, tRNA (guanine-N(1)-)-methyltransferase (A0Q859; by sequence model)
- Francisella tularensis subsp. tularensis (strain FSC 198): trmD, tRNA (guanine-N(1)-)-methyltransferase (Q14JS7; by sequence model)
- Francisella tularensis subsp. tularensis (strain SCHU S4 / Schu 4): trmD, tRNA (guanine-N(1)-)-methyltransferase (Q5NIC4; by sequence model)
- Francisella tularensis subsp. tularensis (strain WY96-3418): trmD, tRNA (guanine-N(1)-)-methyltransferase (A4IWA7; by sequence model)
- Frankia alni (strain DSM 45986 / CECT 9034 / ACN14a): trmD, tRNA (guanine-N(1)-)-methyltransferase (Q0RDP4; by sequence model)
- Frankia casuarinae (strain DSM 45818 / CECT 9043 / HFP020203 / CcI3): trmD, tRNA (guanine-N(1)-)-methyltransferase (Q2J6Z9; by sequence model)
- Fusarium vanettenii (strain ATCC MYA-4622 / CBS 123669 / FGSC 9596 / NRRL 45880 / 77-13-4) (Fusarium solani subsp. pisi): TRM5, tRNA (guanine(37)-N(1))-methyltransferase (C7YK87; by sequence model)
- Fusobacterium nucleatum subsp. nucleatum (strain ATCC 25586 / DSM 15643 / BCRC 10681 / CIP 101130 / JCM 8532 / KCTC 2640 / LMG 13131 / VPI 4355): trmD, tRNA (guanine-N(1)-)-methyltransferase (Q8R5Y4)
- Geobacillus kaustophilus (strain HTA426): trmD, tRNA (guanine-N(1)-)-methyltransferase (Q5L0P4; by sequence model)
- Geobacter metallireducens (strain ATCC 53774 / DSM 7210 / GS-15): trmD, tRNA (guanine-N(1)-)-methyltransferase (Q39RN8; by sequence model)
- Geobacter sp. (strain M21): trmD, tRNA (guanine-N(1)-)-methyltransferase (C6E5I8; by sequence model)
- Geobacter sulfurreducens (strain ATCC 51573 / DSM 12127 / PCA): trmD, tRNA (guanine-N(1)-)-methyltransferase (Q74FG3; by sequence model)
- Geotalea daltonii (strain DSM 22248 / JCM 15807 / FRC-32) (Geobacter daltonii): trmD, tRNA (guanine-N(1)-)-methyltransferase (B9M594; by sequence model)
- Geotalea uraniireducens (strain Rf4) (Geobacter uraniireducens): trmD, tRNA (guanine-N(1)-)-methyltransferase (A5G7Z5; by sequence model)
- Giardia intestinalis (strain ATCC 50803 / WB clone C6) (Giardia lamblia): GL50803_4164, tRNA (guanine(37)-N(1))-methyltransferase (A8B4Q0; by sequence model)
- Glaesserella parasuis serovar 5 (strain SH0165) (Haemophilus parasuis): trmD, tRNA (guanine-N(1)-)-methyltransferase (B8F7X3; by sequence model)
- Gloeobacter violaceus (strain ATCC 29082 / PCC 7421): trmD, tRNA (guanine-N(1)-)-methyltransferase (Q7MBC8; by sequence model)
- Gloeothece citriformis (strain PCC 7424) (Cyanothece sp. (strain PCC 7424)): trmD, tRNA (guanine-N(1)-)-methyltransferase (B7KHC2; by sequence model)
- Gluconacetobacter diazotrophicus (strain ATCC 49037 / DSM 5601 / CCUG 37298 / CIP 103539 / LMG 7603 / PAl5): trmD, tRNA (guanine-N(1)-)-methyltransferase (A9HS61; by sequence model)
- Gluconobacter oxydans (strain 621H) (Gluconobacter suboxydans): trmD, tRNA (guanine-N(1)-)-methyltransferase (Q5FUG1; by sequence model)
- Haemophilus ducreyi (strain 35000HP / ATCC 700724): trmD, tRNA (guanine-N(1)-)-methyltransferase (Q7U331; by sequence model)
- Haemophilus influenzae (strain 86-028NP): trmD, tRNA (guanine-N(1)-)-methyltransferase (Q4QNY8; by sequence model)
- Haemophilus influenzae (strain ATCC 51907 / DSM 11121 / KW20 / Rd): trmD, tRNA (guanine-N(1)-)-methyltransferase (P43912)
- Haemophilus influenzae (strain PittEE): trmD, tRNA (guanine-N(1)-)-methyltransferase (A5UAV3; by sequence model)
- Haemophilus influenzae (strain PittGG): trmD, tRNA (guanine-N(1)-)-methyltransferase (A5UG04; by sequence model)
- Hahella chejuensis (strain KCTC 2396): trmD, tRNA (guanine-N(1)-)-methyltransferase (Q2SL56; by sequence model)
- Halalkalibacterium halodurans (strain ATCC BAA-125 / DSM 18197 / FERM 7344 / JCM 9153 / C-125) (Bacillus halodurans): trmD, tRNA (guanine-N(1)-)-methyltransferase (Q9KA15)
- Halorhodospira halophila (strain DSM 244 / SL1) (Ectothiorhodospira halophila (strain DSM 244 / SL1)): trmD, tRNA (guanine-N(1)-)-methyltransferase (A1WUF3; by sequence model)
- Halothermothrix orenii (strain H 168 / OCM 544 / DSM 9562): trmD, tRNA (guanine-N(1)-)-methyltransferase (B8CW21; by sequence model)
- Helicobacter hepaticus (strain ATCC 51449 / 3B1): trmD, tRNA (guanine-N(1)-)-methyltransferase (Q7U321; by sequence model)
- Helicobacter pylori (strain ATCC 700392 / 26695) (Campylobacter pylori): trmD, tRNA (guanine-N(1)-)-methyltransferase (O25766)
- Helicobacter pylori (strain J99 / ATCC 700824) (Campylobacter pylori J99): trmD, tRNA (guanine-N(1)-)-methyltransferase (Q9ZK66)
- Helicobacter pylori (strain Shi470): trmD, tRNA (guanine-N(1)-)-methyltransferase (B2UUQ7; by sequence model)
- Heliobacterium modesticaldum (strain ATCC 51547 / Ice1): trmD, tRNA (guanine-N(1)-)-methyltransferase (B0TH67; by sequence model)
- Herminiimonas arsenicoxydans: trmD, tRNA (guanine-N(1)-)-methyltransferase (A4G2T7; by sequence model)
- Herpetosiphon aurantiacus (strain ATCC 23779 / DSM 785 / 114-95): trmD, tRNA (guanine-N(1)-)-methyltransferase (A9B3P8; by sequence model)
- Heterostelium pallidum (strain ATCC 26659 / Pp 5 / PN500) (Cellular slime mold) (Polysphondylium pallidum): trmt5, tRNA (guanine(37)-N(1))-methyltransferase (D3BT31; by sequence model)
- Histophilus somni (strain 129Pt) (Haemophilus somnus): trmD, tRNA (guanine-N(1)-)-methyltransferase (Q0I1J8; by sequence model)
- Histophilus somni (strain 2336) (Haemophilus somnus): trmD, tRNA (guanine-N(1)-)-methyltransferase (B0UVM8; by sequence model)
- Hydrogenovibrio crunogenus (strain DSM 25203 / XCL-2) (Thiomicrospira crunogena): trmD, tRNA (guanine-N(1)-)-methyltransferase (Q31HX8; by sequence model)
- Idiomarina loihiensis (strain ATCC BAA-735 / DSM 15497 / L2-TR): trmD, tRNA (guanine-N(1)-)-methyltransferase (Q5QUV0; by sequence model)
- Jannaschia sp. (strain CCS1): trmD, tRNA (guanine-N(1)-)-methyltransferase (Q28UF1; by sequence model)
- Janthinobacterium sp. (strain Marseille) (Minibacterium massiliensis): trmD, tRNA (guanine-N(1)-)-methyltransferase (A6SVI6; by sequence model)
- Kineococcus radiotolerans (strain ATCC BAA-149 / DSM 14245 / SRS30216): trmD, tRNA (guanine-N(1)-)-methyltransferase (A6W7V0; by sequence model)
- Klebsiella pneumoniae subsp. pneumoniae (strain ATCC 700721 / MGH 78578): trmD, tRNA (guanine-N(1)-)-methyltransferase (A6TCL5; by sequence model)
- Klebsiella variicola (strain 342) (Klebsiella pneumoniae): trmD, tRNA (guanine-N(1)-)-methyltransferase (B5XVK5; by sequence model)
- Kocuria rhizophila (strain ATCC 9341 / DSM 348 / NBRC 103217 / DC2201): trmD, tRNA (guanine-N(1)-)-methyltransferase (B2GFY4; by sequence model)
- Koribacter versatilis (strain Ellin345): trmD, tRNA (guanine-N(1)-)-methyltransferase (Q1IMM4; by sequence model)
- Lachnoclostridium phytofermentans (strain ATCC 700394 / DSM 18823 / ISDg) (Clostridium phytofermentans): trmD, tRNA (guanine-N(1)-)-methyltransferase (A9KLM2; by sequence model)
- Lachnospira eligens (strain ATCC 27750 / DSM 3376 / VPI C15-48 / C15-B4) (Eubacterium eligens): trmD, tRNA (guanine-N(1)-)-methyltransferase (C4Z429; by sequence model)
- Lacticaseibacillus casei (strain BL23) (Lactobacillus casei): trmD, tRNA (guanine-N(1)-)-methyltransferase (B3WEU0; by sequence model)
- Lacticaseibacillus paracasei (strain ATCC 334 / BCRC 17002 / CCUG 31169 / CIP 107868 / KCTC 3260 / NRRL B-441) (Lactobacillus paracasei): trmD, tRNA (guanine-N(1)-)-methyltransferase (Q038K0; by sequence model)
- Lactiplantibacillus plantarum (strain ATCC BAA-793 / NCIMB 8826 / WCFS1) (Lactobacillus plantarum): trmD, tRNA (guanine-N(1)-)-methyltransferase (Q88WJ2; by sequence model)
- Lactobacillus acidophilus (strain ATCC 700396 / NCK56 / N2 / NCFM): trmD, tRNA (guanine-N(1)-)-methyltransferase (Q5FJK7; by sequence model)
- Lactobacillus delbrueckii subsp. bulgaricus (strain ATCC 11842 / DSM 20081 / BCRC 10696 / JCM 1002 / NBRC 13953 / NCIMB 11778 / NCTC 12712 / WDCM 00102 / Lb 14): trmD, tRNA (guanine-N(1)-)-methyltransferase (Q1G9L4; by sequence model)
- Lactobacillus delbrueckii subsp. bulgaricus (strain ATCC BAA-365 / Lb-18): trmD, tRNA (guanine-N(1)-)-methyltransferase (Q049R8; by sequence model)
- Lactobacillus helveticus (strain DPC 4571): trmD, tRNA (guanine-N(1)-)-methyltransferase (A8YVT2; by sequence model)
- Lactobacillus johnsonii (strain CNCM I-12250 / La1 / NCC 533): trmD, tRNA (guanine-N(1)-)-methyltransferase (Q74IQ6; by sequence model)
- Lactococcus lactis subsp. lactis (strain IL1403) (Streptococcus lactis): trmD, tRNA (guanine-N(1)-)-methyltransferase (Q9CFB7)
- Laribacter hongkongensis (strain HLHK9): trmD, tRNA (guanine-N(1)-)-methyltransferase (C1DBG0; by sequence model)
- Latilactobacillus sakei subsp. sakei (strain 23K) (Lactobacillus sakei subsp. sakei): trmD, tRNA (guanine-N(1)-)-methyltransferase (Q38XQ7; by sequence model)
- Legionella pneumophila (strain Lens): trmD, tRNA (guanine-N(1)-)-methyltransferase (Q5WZE2; by sequence model)
- Legionella pneumophila (strain Paris): trmD, tRNA (guanine-N(1)-)-methyltransferase (Q5X7Z1; by sequence model)
- Legionella pneumophila subsp. pneumophila (strain Philadelphia 1 / ATCC 33152 / DSM 7513): trmD, tRNA (guanine-N(1)-)-methyltransferase (Q5ZYH6; by sequence model)
- Leifsonia xyli subsp. xyli (strain CTCB07): trmD, tRNA (guanine-N(1)-)-methyltransferase (Q6AEA3; by sequence model)
- Leishmania braziliensis: LBRM_16_0320, tRNA (guanine(37)-N(1))-methyltransferase (A4H8F7; by sequence model)
- Leishmania infantum: LINJ_16_0320, tRNA (guanine(37)-N(1))-methyltransferase (A4HWT0; by sequence model)
- Leishmania major: LMJF_16_0310, tRNA (guanine(37)-N(1))-methyltransferase (Q4QEY9; by sequence model)
- Leptospira borgpetersenii serovar Hardjo-bovis (strain JB197): trmD, tRNA (guanine-N(1)-)-methyltransferase (Q04SW4; by sequence model)
- Leptospira borgpetersenii serovar Hardjo-bovis (strain L550): trmD, tRNA (guanine-N(1)-)-methyltransferase (Q050Y8; by sequence model)
- Leptospira interrogans serogroup Icterohaemorrhagiae serovar Lai (strain 56601): trmD, tRNA (guanine-N(1)-)-methyltransferase (Q8CXS8; by sequence model)
- Leptospira interrogans serogroup Icterohaemorrhagiae serovar copenhageni (strain Fiocruz L1-130): trmD, tRNA (guanine-N(1)-)-methyltransferase (Q72S28; by sequence model)
- Leptothrix cholodnii (strain ATCC 51168 / LMG 8142 / SP-6) (Leptothrix discophora (strain SP-6)): trmD, tRNA (guanine-N(1)-)-methyltransferase (B1Y0H7; by sequence model)
- Leuconostoc citreum (strain KM20): trmD, tRNA (guanine-N(1)-)-methyltransferase (B1MZT4; by sequence model)
- Leuconostoc mesenteroides subsp. mesenteroides (strain ATCC 8293 / DSM 20343 / BCRC 11652 / CCM 1803 / JCM 6124 / NCDO 523 / NBRC 100496 / NCIMB 8023 / NCTC 12954 / NRRL B-1118 / 37Y): trmD, tRNA (guanine-N(1)-)-methyltransferase (Q03W52; by sequence model)
- Levilactobacillus brevis (strain ATCC 367 / BCRC 12310 / CIP 105137 / JCM 1170 / LMG 11437 / NCIMB 947 / NCTC 947) (Lactobacillus brevis): trmD, tRNA (guanine-N(1)-)-methyltransferase (Q03RU7; by sequence model)
- Ligilactobacillus salivarius (strain UCC118) (Lactobacillus salivarius): trmD, tRNA (guanine-N(1)-)-methyltransferase (Q1WU92; by sequence model)
- Limosilactobacillus fermentum (strain NBRC 3956 / LMG 18251) (Lactobacillus fermentum): trmD, tRNA (guanine-N(1)-)-methyltransferase (B2GD25; by sequence model)
- Limosilactobacillus reuteri (strain DSM 20016) (Lactobacillus reuteri): trmD, tRNA (guanine-N(1)-)-methyltransferase (A5VKN4; by sequence model)
- Limosilactobacillus reuteri subsp. reuteri (strain JCM 1112) (Lactobacillus reuteri): trmD, tRNA (guanine-N(1)-)-methyltransferase (B2G818; by sequence model)
- Listeria innocua serovar 6a (strain ATCC BAA-680 / CLIP 11262): trmD, tRNA (guanine-N(1)-)-methyltransferase (Q92AL6)
- Listeria monocytogenes serotype 4a (strain HCC23): trmD, tRNA (guanine-N(1)-)-methyltransferase (B8DDW1; by sequence model)
- Listeria monocytogenes serotype 4b (strain CLIP80459): trmD, tRNA (guanine-N(1)-)-methyltransferase (C1KW91; by sequence model)
- Listeria monocytogenes serotype 4b (strain F2365): trmD, tRNA (guanine-N(1)-)-methyltransferase (Q71YM4; by sequence model)
- Listeria monocytogenes serovar 1/2a (strain ATCC BAA-679 / EGD-e): trmD, tRNA (guanine-N(1)-)-methyltransferase (Q8Y6A3)
- Listeria welshimeri serovar 6b (strain ATCC 35897 / DSM 20650 / CCUG 15529 / CIP 8149 / NCTC 11857 / SLCC 5334 / V8): trmD, tRNA (guanine-N(1)-)-methyltransferase (A0AJP7; by sequence model)
- Macaca fascicularis (Crab-eating macaque) (Cynomolgus monkey): TRMT5, tRNA (guanine(37)-N(1))-methyltransferase (Q95KJ2; by sequence model)
- Macaca mulatta (Rhesus macaque): TRMT5, tRNA (guanine(37)-N(1))-methyltransferase (F7GSQ4; by sequence model)
- Macrococcoides caseolyticum (strain JCSC5402) (Macrococcus caseolyticus): trmD, tRNA (guanine-N(1)-)-methyltransferase (B9EBB9; by sequence model)
- Magnetococcus marinus (strain ATCC BAA-1437 / JCM 17883 / MC-1): trmD, tRNA (guanine-N(1)-)-methyltransferase (A0L4Y8; by sequence model)
- Malacoplasma penetrans (strain HF-2) (Mycoplasma penetrans): trmD, tRNA (guanine-N(1)-)-methyltransferase (Q8CXQ6; by sequence model)
- Mannheimia succiniciproducens (strain KCTC 0769BP / MBEL55E): trmD, tRNA (guanine-N(1)-)-methyltransferase (Q65VG1; by sequence model)
- Marinomonas sp. (strain MWYL1): trmD, tRNA (guanine-N(1)-)-methyltransferase (A6W1U0; by sequence model)
- Mesomycoplasma hyopneumoniae (strain 232) (Mycoplasma hyopneumoniae): trmD, tRNA (guanine-N(1)-)-methyltransferase (Q601V6; by sequence model)
- Mesomycoplasma hyopneumoniae (strain 7448) (Mycoplasma hyopneumoniae): trmD, tRNA (guanine-N(1)-)-methyltransferase (Q4A880; by sequence model)
- Mesomycoplasma hyopneumoniae (strain J / ATCC 25934 / NCTC 10110) (Mycoplasma hyopneumoniae): trmD, tRNA (guanine-N(1)-)-methyltransferase (Q4AA53; by sequence model)
- Mesoplasma florum (strain ATCC 33453 / NBRC 100688 / NCTC 11704 / L1) (Acholeplasma florum): trmD, tRNA (guanine-N(1)-)-methyltransferase (Q6F0S5; by sequence model)
- Mesorhizobium japonicum (strain LMG 29417 / CECT 9101 / MAFF 303099) (Mesorhizobium loti (strain MAFF 303099)): trmD, tRNA (guanine-N(1)-)-methyltransferase (Q98EE1)
- Metamycoplasma arthritidis (strain 158L3-1) (Mycoplasma arthritidis): trmD, tRNA (guanine-N(1)-)-methyltransferase (B3PMA2; by sequence model)
- Methylacidiphilum infernorum (isolate V4) (Methylokorus infernorum (strain V4)): trmD, tRNA (guanine-N(1)-)-methyltransferase (B3DVH5; by sequence model)
- Methylibium petroleiphilum (strain ATCC BAA-1232 / LMG 22953 / PM1): trmD, tRNA (guanine-N(1)-)-methyltransferase (A2SES8; by sequence model)
- Methylobacillus flagellatus (strain ATCC 51484 / DSM 6875 / VKM B-1610 / KT): trmD, tRNA (guanine-N(1)-)-methyltransferase (Q1GYT8; by sequence model)
- Methylococcus capsulatus (strain ATCC 33009 / NCIMB 11132 / Bath): trmD, tRNA (guanine-N(1)-)-methyltransferase (Q60BS1; by sequence model)
- Micrococcus luteus (strain ATCC 4698 / DSM 20030 / JCM 1464 / CCM 169 / CCUG 5858 / IAM 1056 / NBRC 3333 / NCIMB 9278 / NCTC 2665 / VKM Ac-2230) (Micrococcus lysodeikticus): trmD, tRNA (guanine-N(1)-)-methyltransferase (C5CAH0; by sequence model)
- Microcystis aeruginosa (strain NIES-843 / IAM M-2473): trmD, tRNA (guanine-N(1)-)-methyltransferase (B0JJC4; by sequence model)
- Moorella thermoacetica (strain ATCC 39073 / JCM 9320): trmD, tRNA (guanine-N(1)-)-methyltransferase (Q2RJV4; by sequence model)
- Mus musculus (Mouse): Trmt5, tRNA (guanine(37)-N(1))-methyltransferase (Q9D0C4; by sequence model)
- Mycobacterium bovis (strain ATCC BAA-935 / AF2122/97): trmD, tRNA (guanine-N(1)-)-methyltransferase (P66969)
- Mycobacterium bovis (strain BCG / Pasteur 1173P2): trmD, tRNA (guanine-N(1)-)-methyltransferase (A1KMQ0; by sequence model)
- Mycobacterium bovis (strain BCG / Tokyo 172 / ATCC 35737 / TMC 1019): trmD, tRNA (guanine-N(1)-)-methyltransferase (C1AG21; by sequence model)
- Mycobacterium leprae (strain TN): trmD, tRNA (guanine-N(1)-)-methyltransferase (O33017)
- Mycobacterium tuberculosis (strain ATCC 25177 / H37Ra): trmD, tRNA (guanine-N(1)-)-methyltransferase (A5U6R1; by sequence model)
- Mycobacterium tuberculosis (strain ATCC 25618 / H37Rv): trmD, tRNA (guanine-N(1)-)-methyltransferase (P9WFY7)
- Mycobacterium tuberculosis (strain CDC 1551 / Oshkosh): trmD, tRNA (guanine-N(1)-)-methyltransferase (P9WFY6)
- Mycolicibacterium paratuberculosis (strain ATCC BAA-968 / K-10) (Mycobacterium paratuberculosis): trmD, tRNA (guanine-N(1)-)-methyltransferase (Q73VN9; by sequence model)
- Mycoplasma capricolum subsp. capricolum (strain California kid / ATCC 27343 / NCTC 10154): trmD, tRNA (guanine-N(1)-)-methyltransferase (Q2SRU7; by sequence model)
- Mycoplasma mobile (strain ATCC 43663 / 163K / NCTC 11711) (Mesomycoplasma mobile): trmD, tRNA (guanine-N(1)-)-methyltransferase (Q6KHL5; by sequence model)
- Mycoplasma mycoides subsp. mycoides SC (strain CCUG 32753 / NCTC 10114 / PG1): trmD, tRNA (guanine-N(1)-)-methyltransferase (Q6MTI1; by sequence model)
- Mycoplasmoides gallisepticum (strain R(low / passage 15 / clone 2)) (Mycoplasma gallisepticum): trmD, tRNA (guanine-N(1)-)-methyltransferase (Q9RDV3)
- Mycoplasmoides genitalium (strain ATCC 33530 / DSM 19775 / NCTC 10195 / G37) (Mycoplasma genitalium): trmD, tRNA (guanine-N(1)-)-methyltransferase (P47683)
- Mycoplasmoides pneumoniae (strain ATCC 29342 / M129 / Subtype 1) (Mycoplasma pneumoniae): trmD, tRNA (guanine-N(1)-)-methyltransferase (P75132)
- Mycoplasmopsis agalactiae (strain NCTC 10123 / CIP 59.7 / PG2) (Mycoplasma agalactiae): trmD, tRNA (guanine-N(1)-)-methyltransferase (A5IZ67; by sequence model)
- Mycoplasmopsis pulmonis (strain UAB CTIP) (Mycoplasma pulmonis): trmD, tRNA (guanine-N(1)-)-methyltransferase (Q98Q98)
- Mycoplasmopsis synoviae (strain 53) (Mycoplasma synoviae): trmD, tRNA (guanine-N(1)-)-methyltransferase (Q4A738; by sequence model)
- Mycosarcoma maydis (Corn smut fungus) (Ustilago maydis): TRM5, tRNA (guanine(37)-N(1))-methyltransferase (Q4PHW2; by sequence model)
- Myxococcus xanthus (strain DK1622): trmD, tRNA (guanine-N(1)-)-methyltransferase (Q1D6I2; by sequence model)
- Natranaerobius thermophilus (strain ATCC BAA-1301 / DSM 18059 / JW/NM-WN-LF): trmD, tRNA (guanine-N(1)-)-methyltransferase (B2A2P2; by sequence model)
- Neisseria gonorrhoeae (strain ATCC 700825 / FA 1090): trmD, tRNA (guanine-N(1)-)-methyltransferase (Q5FA59; by sequence model)
- Neisseria gonorrhoeae (strain NCCP11945): trmD, tRNA (guanine-N(1)-)-methyltransferase (B4RIW3; by sequence model)
- Neisseria meningitidis serogroup A / serotype 4A (strain DSM 15465 / Z2491): trmD, tRNA (guanine-N(1)-)-methyltransferase (Q9JVL0)
- Neisseria meningitidis serogroup B (strain ATCC BAA-335 / MC58): trmD, tRNA (guanine-N(1)-)-methyltransferase (Q9K0K4)
- Neisseria meningitidis serogroup C (strain 053442): trmD, tRNA (guanine-N(1)-)-methyltransferase (A9M2D1; by sequence model)
- Neisseria meningitidis serogroup C / serotype 2a (strain ATCC 700532 / DSM 15464 / FAM18): trmD, tRNA (guanine-N(1)-)-methyltransferase (A1KSJ9; by sequence model)
- Neurospora crassa (strain ATCC 24698 / 74-OR23-1A / CBS 708.71 / DSM 1257 / FGSC 987): trm5, tRNA (guanine(37)-N(1))-methyltransferase (F5HAU9; by sequence model)
- Nitratidesulfovibrio vulgaris (strain ATCC 29579 / DSM 644 / CCUG 34227 / NCIMB 8303 / VKM B-1760 / Hildenborough) (Desulfovibrio vulgaris): trmD, tRNA (guanine-N(1)-)-methyltransferase (Q72DU3)
- Nitratiruptor sp. (strain SB155-2): trmD, tRNA (guanine-N(1)-)-methyltransferase (A6Q549; by sequence model)
- Nitrobacter hamburgensis (strain DSM 10229 / NCIMB 13809 / X14): trmD, tRNA (guanine-N(1)-)-methyltransferase (Q1QHI7; by sequence model)
- Nitrobacter winogradskyi (strain ATCC 25391 / DSM 10237 / CIP 104748 / NCIMB 11846 / Nb-255): trmD, tRNA (guanine-N(1)-)-methyltransferase (Q3SNV6; by sequence model)
- Nitrosococcus oceani (strain ATCC 19707 / BCRC 17464 / JCM 30415 / NCIMB 11848 / C-107): trmD, tRNA (guanine-N(1)-)-methyltransferase (Q3J8Y0; by sequence model)
- Nitrosomonas europaea (strain ATCC 19718 / CIP 103999 / KCTC 2705 / NBRC 14298): trmD, tRNA (guanine-N(1)-)-methyltransferase (Q820K4; by sequence model)
- Nitrosospira multiformis (strain ATCC 25196 / NCIMB 11849 / C 71): trmD, tRNA (guanine-N(1)-)-methyltransferase (Q2YBJ2; by sequence model)
- Nocardia farcinica (strain IFM 10152): trmD, tRNA (guanine-N(1)-)-methyltransferase (Q5YS38; by sequence model)
- Nostoc punctiforme (strain ATCC 29133 / PCC 73102): trmD, tRNA (guanine-N(1)-)-methyltransferase (B2JA48; by sequence model)
- Nostoc sp. (strain PCC 7120 / SAG 25.82 / UTEX 2576): trmD, tRNA (guanine-N(1)-)-methyltransferase (Q8YQF1)
- Novosphingobium aromaticivorans (strain ATCC 700278 / DSM 12444 / CCUG 56034 / CIP 105152 / NBRC 16084 / F199): trmD, tRNA (guanine-N(1)-)-methyltransferase (Q2G8H2; by sequence model)
- Oceanobacillus iheyensis (strain DSM 14371 / CIP 107618 / JCM 11309 / KCTC 3954 / HTE831): trmD, tRNA (guanine-N(1)-)-methyltransferase (Q8CXH3; by sequence model)
- Oenococcus oeni (strain ATCC BAA-331 / PSU-1): trmD, tRNA (guanine-N(1)-)-methyltransferase (Q04FP5; by sequence model)
- Oleidesulfovibrio alaskensis (strain ATCC BAA-1058 / DSM 17464 / G20) (Desulfovibrio alaskensis): trmD, tRNA (guanine-N(1)-)-methyltransferase (Q313J9)
- Onion yellows phytoplasma (strain OY-M): trmD, tRNA (guanine-N(1)-)-methyltransferase (Q6YQA4; by sequence model)
- Paenarthrobacter aurescens (strain TC1): trmD, tRNA (guanine-N(1)-)-methyltransferase (A1R7G3; by sequence model)
- Paraburkholderia phymatum (strain DSM 17167 / CIP 108236 / LMG 21445 / STM815) (Burkholderia phymatum): trmD, tRNA (guanine-N(1)-)-methyltransferase (B2JF31; by sequence model)
- Paraburkholderia phytofirmans (strain DSM 17436 / LMG 22146 / PsJN) (Burkholderia phytofirmans): trmD, tRNA (guanine-N(1)-)-methyltransferase (B2T605; by sequence model)
- Paraburkholderia xenovorans (strain LB400): trmD, tRNA (guanine-N(1)-)-methyltransferase (Q13VF0; by sequence model)
- Paracidovorax citrulli (strain AAC00-1) (Acidovorax citrulli): trmD, tRNA (guanine-N(1)-)-methyltransferase (A1TND2; by sequence model)
- Parafrankia sp. (strain EAN1pec): trmD, tRNA (guanine-N(1)-)-methyltransferase (A8L5A5; by sequence model)
- Paramagnetospirillum magneticum (strain ATCC 700264 / AMB-1) (Magnetospirillum magneticum): trmD, tRNA (guanine-N(1)-)-methyltransferase (Q2VZV6; by sequence model)
- Paramecium tetraurelia: GSPATT00037147001, tRNA (guanine(37)-N(1))-methyltransferase (A0CC46; by sequence model)
- Parastagonospora nodorum (strain SN15 / ATCC MYA-4574 / FGSC 10173) (Glume blotch fungus) (Phaeosphaeria nodorum): TRM5, tRNA (guanine(37)-N(1))-methyltransferase (Q0UVC3; by sequence model)
- Pasteurella multocida (strain Pm70): trmD, tRNA (guanine-N(1)-)-methyltransferase (Q9CLE1)
- Pectobacterium atrosepticum (strain SCRI 1043 / ATCC BAA-672) (Erwinia carotovora subsp. atroseptica): trmD, tRNA (guanine-N(1)-)-methyltransferase (Q6D1U0; by sequence model)
- Pectobacterium carotovorum subsp. carotovorum (strain PC1): trmD, tRNA (guanine-N(1)-)-methyltransferase (C6DCP9; by sequence model)
- Pediculus humanus subsp. corporis (Body louse): PHUM294360, tRNA (guanine(37)-N(1))-methyltransferase (E0VLV0; by sequence model)
- Pediococcus pentosaceus (strain ATCC 25745 / CCUG 21536 / LMG 10740 / 183-1w): trmD, tRNA (guanine-N(1)-)-methyltransferase (Q03FW3; by sequence model)
- Pelagibacter ubique (strain HTCC1062): trmD, tRNA (guanine-N(1)-)-methyltransferase (Q4FP13; by sequence model)
- Pelotomaculum thermopropionicum (strain DSM 13744 / JCM 10971 / SI): trmD, tRNA (guanine-N(1)-)-methyltransferase (A5D1J4; by sequence model)
- Persephonella marina (strain DSM 14350 / EX-H1): trmD, tRNA (guanine-N(1)-)-methyltransferase (C0QQJ9; by sequence model)
- Phaeodactylum tricornutum (strain CCAP 1055/1): PHATRDRAFT_44373, tRNA (guanine(37)-N(1))-methyltransferase 1 (B7FTW3; by sequence model); PHATRDRAFT_47967, tRNA (guanine(37)-N(1))-methyltransferase 2 (B7G5J1; by sequence model)
- Phocaeicola vulgatus (strain ATCC 8482 / DSM 1447 / JCM 5826 / CCUG 4940 / NBRC 14291 / NCTC 11154) (Bacteroides vulgatus): trmD, tRNA (guanine-N(1)-)-methyltransferase (A6L5G9; by sequence model)
- Photobacterium profundum (strain SS9): trmD, tRNA (guanine-N(1)-)-methyltransferase (Q6LMV9; by sequence model)
- Photorhabdus laumondii subsp. laumondii (strain DSM 15139 / CIP 105565 / TT01) (Photorhabdus luminescens subsp. laumondii): trmD, tRNA (guanine-N(1)-)-methyltransferase (Q7MB64; by sequence model)
- Physcomitrium patens (Spreading-leaved earth moss) (Physcomitrella patens): PHYPADRAFT_141055, tRNA (guanine(37)-N(1))-methyltransferase (A9T6G5; by sequence model)
- Phytophthora infestans (strain T30-4) (Potato late blight agent): PITG_12867, tRNA (guanine(37)-N(1))-methyltransferase (D0NLC2; by sequence model)
- Phytoplasma australiense: trmD, tRNA (guanine-N(1)-)-methyltransferase (B1VAA9; by sequence model)
- Phytoplasma mali (strain AT): trmD, tRNA (guanine-N(1)-)-methyltransferase (B3R0P2; by sequence model)
- Plasmodium falciparum (isolate 3D7): PFI0700c, tRNA (guanine(37)-N(1))-methyltransferase (C0H537; by sequence model)
- Plasmodium knowlesi (strain H): PKH_071150, tRNA (guanine(37)-N(1))-methyltransferase (B3L2G0; by sequence model)
- Plasmodium vivax (strain Salvador I): PVX_099140, tRNA (guanine(37)-N(1))-methyltransferase (A5K6L0; by sequence model)
- Polaromonas sp. (strain JS666 / ATCC BAA-500): trmD, tRNA (guanine-N(1)-)-methyltransferase (Q12CW4; by sequence model)
- Polynucleobacter asymbioticus (strain DSM 18221 / CIP 109841 / QLW-P1DMWA-1) (Polynucleobacter necessarius subsp. asymbioticus): trmD, tRNA (guanine-N(1)-)-methyltransferase (A4SW75; by sequence model)
- Polynucleobacter necessarius subsp. necessarius (strain STIR1): trmD, tRNA (guanine-N(1)-)-methyltransferase (B1XVN1; by sequence model)
- Porphyromonas gingivalis (strain ATCC 33277 / DSM 20709 / CIP 103683 / JCM 12257 / NCTC 11834 / 2561): trmD, tRNA (guanine-N(1)-)-methyltransferase (B2RMA5; by sequence model)
- Porphyromonas gingivalis (strain ATCC BAA-308 / W83): trmD, tRNA (guanine-N(1)-)-methyltransferase (Q7MAV4; by sequence model)
- Prochlorococcus marinus (strain MIT 9215): trmD, tRNA (guanine-N(1)-)-methyltransferase (A8G690; by sequence model)
- Prochlorococcus marinus (strain MIT 9312): trmD, tRNA (guanine-N(1)-)-methyltransferase (Q319K9; by sequence model)
- Proteus mirabilis (strain HI4320): trmD, tRNA (guanine-N(1)-)-methyltransferase (B4EUW6; by sequence model)
